Cfd (MGI:MGI:87931)
Organism: Mus musculus
Type: Gene Ontology causal activity model

Annotated activities:
- Cfd acts causally upstream of or within response to bacterium [PMID 23012479]
Other statements:
- Cfd (located in extracellular region) [PMID 7592907]